Drug: Hydrocodone bitartrate and ibuprofen
KEGG drug D02152
Also called: Vicoprofen (TN)

[Properties]
  Formula: C18H21NO3. C13H18O2. C4H6O6
  Exact mass: 655.2993
  Mol weight: 655.73
  Component: Hydrocodone bitartrate, Ibuprofen

[Efficacy]
  Analgesic

[Interactions]
  DDI search

[Products]
  HYDROCODONE BITARTRATE (DIRECT RX), HYDROCODONE BITARTRATE AND IBUPROFEN (Actavis Pharma), HYDROCODONE BITARTRATE AND IBUPROFEN (Aidarex Pharmaceuticals LLC), HYDROCODONE BITARTRATE AND IBUPROFEN (American Health Packaging), HYDROCODONE BITARTRATE AND IBUPROFEN (Amneal Pharmaceuticals of New York LLC), HYDROCODONE BITARTRATE AND IBUPROFEN (Aurolife Pharma), HYDROCODONE BITARTRATE AND IBUPROFEN (Bryant Ranch Prepack), HYDROCODONE BITARTRATE AND IBUPROFEN (Bryant Ranch Prepack), HYDROCODONE BITARTRATE AND IBUPROFEN (Bryant Ranch Prepack), HYDROCODONE BITARTRATE AND IBUPROFEN (Lake Erie Medical DBA Quality Care Products LLC), HYDROCODONE BITARTRATE AND IBUPROFEN (Lake Erie Medical DBA Quality Care Products LLC), HYDROCODONE BITARTRATE AND IBUPROFEN (McKesson Packaging Services a business unit of McKesson Corporation), HYDROCODONE BITARTRATE AND IBUPROFEN (Par Pharmaceutical), IBUDONE (Poly Pharmaceuticals), HYDROCODONE BITARTRATE AND IBUPROFEN (RedPharm Drug), HYDROCODONE BITARTRATE AND IBUPROFEN (RedPharm Drug), HYDROCODONE BITARTRATE AND IBUPROFEN (Sun Pharmaceutical Industries)

[Classification]
  Anatomical Therapeutic Chemical (ATC) classification > N NERVOUS SYSTEM > N02 ANALGESICS > N02A OPIOIDS > N02AJ Opioids in combination with non-opioid analgesics > N02AJ23 Hydrocodone and ibuprofen
  USP drug classification > Analgesics > Analgesics Combinations > Hydrocodone Bitartrate/ Ibuprofen

[Comment]
  ATC code: N02AJ23
  Product: D02152<US>

[Cross-references]
  CAS: 615580-69-3
  PubChem: 7849213
  LigandBox: D02152
